Structural equation model linking health literacy, self efficacy and quality of life in adults with coronary heart disease
A structural equation model linking health literacy, self efficacy and quality of life in adults with coronary heart disease. Shaoying Du, et al. BMC Cardiovasc Disord. 2022;22:285. PMC9229518, F2

Final model and standardized pathway coefficients among health literacy, self efficacy, and quality of life. HL = health literacy; SE = self efficacy; QOL = quality of life; X1 = help read; X2 = confidence; X3 = problem learning; X4 = symptom management self efficacy; X5 = disease generic management self efficacy; Y1 = physical health; Y2 = mental health
